One subsystem of Casini2022 - genome scale metabolic model (iMTD22IC) of Methanothermobacter thermautotrophicus Delta H (BioModels MODEL2211290001), a genome-scale metabolic model of Methanothermobacter thermautotrophicus str. Delta H: 3 reactions and 2 genes.

1. Cyanide sulfurtransferase (thiosulfate sulfur transferase (TST)), EC 2.8.1.1
   Hydrogen cyanide, hydrocyanic acid + Thiosulfate, Hyposulfite <=> Intracellular proton, H+_c + Sulfite + Thiocyanate, thiocyanic acid, rhodanide  (cytosol)
   Genes: ISG35_02875

2. 3-mercaptopyruvate sulfurtransferase, EC 2.8.1.2
   Mercaptopyruvate, 2-Oxo-3-sulfanylpropanoate + Reduced thioredoxin <=> Pyruvate + Intracellular proton, H+_c + Hydrogen sulfide + Oxidized thioredoxin  (cytosol)
   Genes: ISG35_02875

3. Cysteine transaminase, EC 2.6.1.1
   2-Oxoglutarate + L-Cysteine <=> L-Glutamate + Mercaptopyruvate, 2-Oxo-3-sulfanylpropanoate  (cytosol)
   Genes: ISG35_09085

Subsystem: Small molecular reactions (sulfur)